TAGLN3 (Homo sapiens): relations recorded in Comparative Toxicogenomics Database
Pathway Commons computed the links between genes from records about chemicals. Many just mean that two genes share a chemical or a treatment in the cited papers.

TAGLN3 has its expression controlled by FGF2 [PMID 37664457]; NOG [PMID 27188386].
TAGLN3 has its state changed by ABCB1 [PMID 25728017, 28903495]; ALAD [PMID 16341691, 19515364, 20510440, 28903495, 30025905, 30081045]; ALDH2 [PMID 28212632, 28903495]; BACH1 [PMID 28903495, 36096218]; GCLM [PMID 25728017, 28903495]; GSTT1 [PMID 25728017, 28903495]; HECTD4 [PMID 28212632, 28903495]; MT2A [PMID 22005883, 28903495]; MYL2 [PMID 28212632, 28903495]; SLC11A2 [PMID 25483413, 28903495]; SLC4A7 [PMID 17687451, 28903495]; STIM1 [PMID 24953315, 28903495]; TRPC1 [PMID 24953315, 28903495]; VDR [PMID 19515364, 20692022, 23433214, 28903495].
TAGLN3 is affected by 2,2',4,4'-Tetrabromodiphenyl ether [PMID 31675489]; 2,4,6-tribromophenol [PMID 31675489]; 2,4-dibromophenyl 2,4,6-tribromophenyl ether [PMID 31675489]; 3,3',5,5'-tetrabromobisphenol A [PMID 31675489]; 4,4'-sulfonyldiphenol [PMID 31601247]; 5-aza-2'-deoxycytidine [PMID 23300844]; S-(1,2-dichlorovinyl)-L-cysteine [PMID 35811015]; aristolochic acid A [PMID 33212167]; arsenite(3-) [PMID 23974009]; benzo[a]pyrene [PMID 27901495]; bis(2-ethylhexyl) phthalate [PMID 31163220]; bisphenol A [PMID 31675489]; boron molecular entity [PMID 30684454]; cisplatin [PMID 23300844]; cocaine [PMID 12629581]; cyclosporin A [PMID 25562108]; decabromodiphenyl ether [PMID 31675489]; dorsomorphin [PMID 27188386]; entinostat [PMID 26272509, 27188386]; fulvestrant [PMID 31601247]; isotretinoin [PMID 20436886]; ivermectin [PMID 32959892]; lead(0) [PMID 28903495]; lipopolysaccharide [PMID 35811015]; ochratoxin A [PMID 30559759].
TAGLN3 is affected by phenethyl isothiocyanate [PMID 26678675]; silicon dioxide [PMID 25895662]; temozolomide [PMID 31758290]; thapsigargin [PMID 22378314]; trichostatin A [PMID 24935251]; tunicamycin [PMID 22378314]; urethane [PMID 28818685]; valproic acid [PMID 23179753, 23527032, 25192806, 25979313, 26272509, 27188386 and 1 more].